HOXA9/MEIS1 and FBXO22 promotion of KMT2A‐r acute leukemia
Recent Developments and Evolving Therapeutic Strategies in KMT2A‐Rearranged Acute Leukemia. Lei Yin, et al. Cancer Med. 2024 Oct;13(20). PMC11491690, F1

HOXA9/MEIS1 and FBXO22 promotion of KMT2A‐r acute leukemia. One of the main ways that KMT2A‐r acute leukemia works is by activating HOXA cluster genes, especially HOXA9 and MEIS1. The fusion proteins that are created when the KMT2A gene breaks and fuses with another gene make these genes more active. KMT2A‐r acute leukemias often have the ability to renew themselves. FBXO22 protein helps KMT2A‐r acute leukemia cells to renew themselves by increasing the degradation of BACH1. Since an elevated expression of BACH1 inhibits the cancer process, low levels in cells are associated with self‐renewal and lack of cell differentiation. By binding to and stabilizing β‐catenin, FOXM1 aids in maintaining the activity of the Wnt/β‐catenin signaling pathway, which encourages leukemia stem cells to self‐renew

Possible Homo sapiens genes, matched automatically to the figure's text: BACH1, FOXM1, KMT2A, HOXA9, MEIS1, CTNNB1
